EC 1.7.1.7: GMP reductase (BRENDA) (part 2 of 2)

Source tissue:
- not expressed in testis, lung, liver or spleen; Rattus norvegicus [Salvatore 1998]
- A-549 cell; Homo sapiens [Zhang 2003]
- bloodstream form; Trypanosoma brucei brucei [Bessho 2016]
- brain (strong expression); Homo sapiens [Deng 2002]
- brown adipose tissue; Rattus norvegicus [Salvatore 1998]
- cardiac muscle; Homo sapiens [Deng 2002]
- cardiac muscle (5fold lower than in unstimulated brown adipose tisssue, no increase during cold-stress); Rattus norvegicus [Salvatore 1998]
- colon (expressed at low levels); Homo sapiens [Deng 2002]
- cyst; Artemia salina [Renart 1976]
- erythrocyte; Homo sapiens [Spector 1979, Mackenzie 1973]
- G-361 cell; Homo sapiens [Zhang 2003]
- heart; Homo sapiens [Zhang 2003]
- HeLa-S3 cell; Homo sapiens [Zhang 2003]
- HL-60 cell; Homo sapiens [Zhang 2003]
- K-562 cell; Homo sapiens [Zhang 2003]
- kidney; Homo sapiens [Deng 2002, Zhang 2003]
- kidney (weak expression in cold-stimulated animals); Rattus norvegicus [Salvatore 1998]
- leukocyte (expressed at low levels); Homo sapiens [Deng 2002]
- liver; Homo sapiens [Zhang 2003]
- liver (strong expression); Homo sapiens [Deng 2002]
- lung; Homo sapiens [Zhang 2003]
- melanocyte; Homo sapiens [Wawrzyniak 2013]
- melanoma cell (expression of guanosine monophosphate reductase (GMPR), an enzyme involved in de novo biosynthesis of purine nucleotides, is downregulated in invasive stages of human melanoma. From 9 arbitrarily chosen human metastatic melanoma cell lines, GMPR is expressed in only one cell line); Homo sapiens [Wawrzyniak 2013]
- MOLT-4 cell; Homo sapiens [Zhang 2003]
- monocyte (peripheral); Homo sapiens [Zhang 2003]
- ovary; Homo sapiens [Zhang 2003]
- pancreas; Homo sapiens [Zhang 2003]
- placenta; Homo sapiens [Zhang 2003]
- placenta (strong expression); Homo sapiens [Deng 2002]
- prostate; Homo sapiens [Zhang 2003]
- RAJI cell; Homo sapiens [Zhang 2003]
- skeletal muscle; Homo sapiens [Deng 2002, Zhang 2003]
- skeletal muscle (5fold lower than in unstimulated brown adipose tisssue, no increase during cold-stress); Rattus norvegicus [Salvatore 1998]
- small intestine; Homo sapiens [Zhang 2003]
- spleen; Homo sapiens [Zhang 2003]
- SW-480 cell; Homo sapiens [Zhang 2003]
- testis; Homo sapiens [Zhang 2003]
- thymus; Bos taurus, Homo sapiens [Stephens 1973, Deng 2002, Zhang 2003]

Post-translational modification:
- no glycoprotein (no glycosylation site found); Homo sapiens [Zhang 2003]

Variants:
- C186A (site-directed mutagenesis, a catalytically inactive mutant, overexpression of GMPRC186A mutant at levels comparable to overexpression of wild-type GMPR does not affect invasion in of melanoma cells); Homo sapiens [Wawrzyniak 2013]
- C318A (inactive); Trypanosoma brucei [Imamura 2020]
- D219A (the mutant shows reduced affinities for substrate and cofactor compared to the wild type enzyme); Homo sapiens [Rosenberg 2018]
- G183R (the variant causes aberrant splicing, decreased enzyme protein levels in skeletal muscle of patient with autosomal dominant progressive external ophthalmoplegia, proliferating and quiescent cells, and is associated with subtle changes in nucleotide homeostasis protein levels and evidence of disturbed mitochondrial DNA maintenance in skeletal muscle); Homo sapiens [Sommerville 2020]

Subunits:
- quaternary structure determination, LmGMPR subunits may adopt conformations with Trp121 differentially exposed to the aqueous environment; Leishmania major [Smith 2016]
- x * 36000, SDS-PAGE; Escherichia coli [Moffat 1985]
- x * 40000, recombinant His-tagged enzyme, SDS-PAGE; Homo sapiens [Deng 2002]
- homooctamer; Trypanosoma brucei [Imamura 2020]
- homotetramer; Homo sapiens [Bairagya 2021]
- tetramer (4 * 38000, SDS-PAGE, 4 * 37383, calculated); Escherichia coli [Martinelli 2011]
- tetramer (4 * 38000, SDS-PAGE, 4 * 37384, calculated, 4 * 37382, mass spectrometry); Escherichia coli [Martinelli 2011]
- tetramer (4 * 45000); Salmonella enterica subsp. enterica serovar Typhimurium [Neuhard 1987]
- tetramer (x-ray crystallography); Homo sapiens [Li 2006]

Molecular weight:
- 156000 Da (gel filtration); Escherichia coli [Martinelli 2011]
- 170000 Da (gel filtration); Homo sapiens [Spector 1979]
- 250000 Da (gel filtration); Artemia salina [Renart 1974]
- 36000 Da (x * 36000, SDS-PAGE); Escherichia coli [Moffat 1985]
- 37382 Da (4 * 38000, SDS-PAGE, 4 * 37384, calculated, 4 * 37382, mass spectrometry); Escherichia coli [Martinelli 2011]
- 37383 Da (4 * 38000, SDS-PAGE, 4 * 37383, calculated); Escherichia coli [Martinelli 2011]
- 37384 Da (4 * 38000, SDS-PAGE, 4 * 37384, calculated, 4 * 37382, mass spectrometry); Escherichia coli [Martinelli 2011]
- 37440 Da (determination of nucleotide sequence); Escherichia coli [Andrews 1988]
- 37800 Da (calculated from the deduced amino acid sequence); Homo sapiens [Zhang 2003]
- 38000 Da (4 * 38000, SDS-PAGE, 4 * 37383, calculated); Escherichia coli [Martinelli 2011]
- 38000 Da (4 * 38000, SDS-PAGE, 4 * 37384, calculated, 4 * 37382, mass spectrometry); Escherichia coli [Martinelli 2011]
- 40000 Da (His-tag fusion protein, SDS-PAGE); Homo sapiens [Zhang 2003]
- 40000 Da (x * 40000, recombinant His-tagged enzyme, SDS-PAGE); Homo sapiens [Deng 2002]
- 45000 Da (4 * 45000); Salmonella enterica subsp. enterica serovar Typhimurium [Neuhard 1987]
- 494000 Da (gel filtration); Trypanosoma brucei [Imamura 2020]
- 90000 Da (gel filtration); Bos taurus [Stephens 1973]

pH optimum:
- 6.5; Trypanosoma brucei brucei [Bessho 2016]
- 6.9 (assay at); Leishmania major [Smith 2016]
- 7.1 (enzyme shows 2 maxima); Homo sapiens [Deng 2002]
- 7.5; Bos taurus, Homo sapiens [Stephens 1973, Mackenzie 1973]
- 7.5-8.2; Salmonella enterica subsp. enterica serovar Typhimurium, Escherichia coli, Klebsiella aerogenes [Mager 1960]
- 7.8 (enzyme shows 2 maxima, strong decrease above); Homo sapiens [Deng 2002]
- 8 (assay at); Homo sapiens [Bessho 2016]
- 8.3; Mycoplasma mycoides [Mitchell 1978]
- 8.5; Artemia salina [Renart 1974]

pH range:
- 6-9 (pH 6: about 50% of activity at maximum, pH 9: about 70% of activity at maximum); Homo sapiens [Mackenzie 1973]
- 7-8.2 (strong decrease above); Homo sapiens [Deng 2002]
- 7-9.5 (pH 7: about 25% of activity at maximum, pH 9.5: about 30% of activity at maximum); Artemia salina [Renart 1974]
- 8.1-8.6; Mycoplasma mycoides [Mitchell 1978]

Temperature optimum:
- 25 °C (assay at); Leishmania major [Smith 2016]
- 35-37 °C (assay at); Homo sapiens [Bessho 2016]
- 38 °C; Trypanosoma brucei brucei [Bessho 2016]

Temperature range:
- 15-50 °C (activity range, profile overview); Trypanosoma brucei brucei [Bessho 2016]

pI:
- 9.7 (sequence calculation); Trypanosoma brucei brucei [Bessho 2016]

Thermal stability:
- 67 °C (15 min, 40% loss of activity); Homo sapiens [Mackenzie 1973]

Stability:
- 2-mercaptoethanol stabilizes; Homo sapiens [Spector 1979]

Storage:
- -20°C, 50% glycerol; Artemia salina [Renart 1976]
- -70°C, 2 months, less than 20% loss of activity; Homo sapiens [Mackenzie 1973]
- -70°C, 2-mercaptoethanol, 6 months, less than 15% loss of activity after several rounds of freezing and thawing; Homo sapiens [Spector 1979]
- -80°C, no loss of activity; Escherichia coli [Martinelli 2011]
- -80°C, stable; Escherichia coli [Martinelli 2011]

Crystal structure:
- hanging-drop vapor diffusion method; Homo sapiens [Ji 2003]
- mutant C318A, sitting drop vapor diffusion method, using 0.1 M imidazole-HCl (pH 8.0), 3% (w/v) PEG 3350, and 0.35 M Li2SO4; Trypanosoma brucei [Imamura 2020]

Cloning:
- cDNA; Rattus norvegicus [Salvatore 1998]
- expressed in Escherichia coli; Homo sapiens [Li 2006]
- expressed in Escherichia coli BL21(DE3) cells; Trypanosoma brucei [Imamura 2020]
- expressed in Escherichia coli M15 as His-tag fusion protein; Homo sapiens [Ji 2003]
- expression in Escherichia coli; Homo sapiens, Escherichia coli [Deng 2002, Martinelli 2011]
- gene LMJF_17_0725, DNA and amino acid sequence determination and analysis, , the gene has a 131 amino acid insertion encoding two tandem CBS domains, sequence comparisons, recombinant expression in Escherichia coli strain H1174; Leishmania major [Smith 2016]
- gene Tb927.5.2080, recombinant expression of GST-tagged enzyme in Escherichia coli strain BL21 (DE3); Trypanosoma brucei brucei [Bessho 2016]
- gene TCIL3000_5_1940, recombinant expression in Escherichia coli; Trypanosoma congolense [Sarwono 2017]
- in vitro transcription/translation; Escherichia coli [Moffat 1985]
- overexpression of wild-type and mutant enzymes in SK-Mel-103 melanoma cells; Homo sapiens [Wawrzyniak 2013]
- transfection of HL-60 leukemia cells, expressed in COS-7 cells as His-tag fusion protein; Homo sapiens [Zhang 2003]

Purification:
- affinity purification on Cibacron blue; Homo sapiens [Spector 1979]
- from recombinant COS-7 cells; Homo sapiens [Zhang 2003]
- Ni Sepharose 6 column chromatography and Sephacryl S-200HR gel filtration; Trypanosoma brucei [Imamura 2020]
- Ni-NTA agarose resin column chromatography; Homo sapiens [Rosenberg 2018]
- partial; Artemia salina [Renart 1976, Renart 1974]
- recombinant enzyme using His-tag; Homo sapiens [Ji 2003]
- recombinant GST-tagged enzyme from Escherichia coli strain BL21 (DE3) by glutathione affinity chromatography, the tag is cleaved off by a commercial protease, followed by dialysis; Trypanosoma brucei brucei [Bessho 2016]
- recombinant His-tagged enzyme; Homo sapiens [Deng 2002]
- recombinant untagged enzyme from Escherichia coli strain H1174 by affinity chromatography; Leishmania major [Smith 2016]

Application:
- drug development (the enzyme is a target for the design of trypanocidal agents, e.g. based on mycophenolic acid); Trypanosoma congolense [Sarwono 2017]
- medicine (potential target for the treatment of leukemia); Homo sapiens [Zhang 2003]

Names used:
- EC 1.6.6.8 (formerly); Homo sapiens [Li 2006]
- GMPR; Homo sapiens, Leishmania major, Trypanosoma congolense, Trypanosoma brucei brucei, Trypanosoma brucei [Wawrzyniak 2013, Rosenberg 2016, Smith 2016, Sarwono 2017, Bessho 2016, Rosenberg 2018, Sommerville 2020, Imamura 2020]
- GMPR-I; Homo sapiens [Bairagya 2021]
- GMPR-II; Homo sapiens [Bairagya 2021]
- GMPR2; Homo sapiens [Zhang 2003, Li 2006, Rosenberg 2016]
- guaC; Escherichia coli [Martinelli 2011]
- guanosine 5'-monophosphate reductase; Leishmania major, Trypanosoma congolense, Trypanosoma brucei [Smith 2016, Sarwono 2017, Imamura 2020]
- guanosine monophosphate reductase; Homo sapiens [Wawrzyniak 2013, Sommerville 2020, Bairagya 2021]
- guanosine monophosphate reductase 2; Homo sapiens [Li 2006]
- guanosine-5'-monophosphate reductase; Rhodobacter capsulatus, Homo sapiens [Mohamed Fahmy Gad El-Rab 2006, Rosenberg 2018]
- HsGMPR1; Homo sapiens [Bessho 2016]
- HsGMPR2; Homo sapiens [Bessho 2016]
- LmGMPR; Leishmania major [Smith 2016]
- Lmj17.0725; Leishmania major [Smith 2016]
- LMJF_17_0725; Leishmania major [Smith 2016]
- Tb927.5.2080; Trypanosoma brucei brucei [Bessho 2016]
- TbGMPR; Trypanosoma brucei brucei [Bessho 2016]
- TcGMPR; Trypanosoma congolense [Sarwono 2017]
- TCIL3000_5_1940; Trypanosoma congolense [Sarwono 2017]

References:
[Moffat 1985] Moffat, K.G.; Mackinnon, G. Cloning of the Escherichia coli K-12 guaC gene following its transposition into the RP4:Mu cointegrate (1985), Gene, 40, 141-143.
[Stephens 1973] Stephens, R.W.; Whittaker, V.K. Calf thymus GMP reductase: control by XMP (1973), Biochem. Biophys. Res. Commun., 53, 975-981.
[Andrews 1988] Andrews, S.C.; Guest, J.R. Nucleotide sequence of the gene encoding the GMP reductase of Escherichia coli K12 (1988), Biochem. J., 255, 35-43.
[Neuhard 1987] Neuhard, J.; Nygaard, P. Escherichia coli and Salmonella typhimurium cellular and molecular biology (1987), American Society for Microbiology Washington (Neidhardt, F. C. , Ingraham, J. L. , Low, K. B. , Magasanik, B. , Schaechter, M. , Umbarger, E. , eds. ), 1, 445-473.
[Mitchell 1978] Mitchell, A.; Sin, I.L.; Finch, L.R. Enzymes of purine metabolism in Mycoplasma mycoides subsp. mycoides (1978), J. Bacteriol., 134, 706-712.
[Spector 1979] Spector, T.; Jones, T.E.; Miller, R.L. Reaction mechanism and specificity of human GMP reductase. Substrates, inhibitors, activators, and inactivators (1979), J. Biol. Chem., 254, 2308-2315.
[Renart 1976] Renart, M.F.; Renart, J.; Sillero, M.A.G.; Sillero, A. Guanosine monophosphate reductase from Artemia salina: Inhibition by xanthosine monophosphate and activation by diguanosine tetraphosphate (1976), Biochemistry, 15, 4962-4966.
[Renart 1974] Renart, M.F.; Sillero, A. GMP reductase in Artemia salina (1974), Biochim. Biophys. Acta, 341, 178-186.
[Mackenzie 1973] Mackenzie, J.J.; Sorensen, L.B. Guanosine 5-phosphate reductase of human erythrocytes (1973), Biochim. Biophys. Acta, 327, 282-294.
[Mager 1960] Mager, J.; Magasanik, B. Guanosine 5'-phosphate reductase and its role in the interconversion of purine nucleotides (1960), J. Biol. Chem., 235, 1474-1478.
[Salvatore 1998] Salvatore, D.; Bartha, T.; Larsen, P.R. The guanosine monophosphate reductase gene is conserved in rats and its expression increases rapidly in brown adipose tissue during cold exposure (1998), J. Biol. Chem., 273, 31092-31096.
[Deng 2002] Deng, Y.; Wang, Z.; Ying, K.; Gu, S.; Ji, C.; Huang, Y.; Gu, X.; Wang, Y.; Xu, Y.; Li, Y.; Xie, Y.; Mao, Y. NADPH-dependent GMP reductase isoenzyme of human (GMPR2). Expression, purification, and kinetic properties (2002), Int. J. Biochem. Cell Biol., 34, 1035-1050.
[Ji 2003] Ji, C.N.; Ying, G.; Deng, Y.F.; Chen, S.; Zhang, W.H.; Shu, G.; Xie, Y.; Mao, Y.M. Purification, crystallization and preliminary X-ray studies of GMP reductase 2 from human (2003), Acta Crystallogr. Sect. D, 59, 1109-1110.
[Zhang 2003] Zhang, J.; Zhang, W.; Zou, D.; Chen, G.; Wan, T.; Zhang, M.; Cao, X. Cloning and functional characterization of GMPR2, a novel human guanosine monophosphate reductase, which promotes the monocytic differentiation of HL-60 leukemia cells (2003), J. Cancer Res. Clin. Oncol., 129, 76-83.
[Mohamed Fahmy Gad El-Rab 2006] Mohamed Fahmy Gad El-Rab, S.; Abdel-Fattah Shoreit, A.; Fukumori, Y. Effects of cadmium stress on growth, morphology, and protein expression in Rhodobacter capsulatus B10 (2006), Biosci. Biotechnol. Biochem., 70, 2394-2402.
[Li 2006] Li, J.; Wei, Z.; Zheng, M.; Gu, X.; Deng, Y.; Qiu, R.; Chen, F.; Ji, C.; Gong, W.; Xie, Y.; Mao, Y. Crystal structure of human guanosine monophosphate reductase 2 (GMPR2) in complex with GMP (2006), J. Mol. Biol., 355, 980-988.
[Martinelli 2011] Martinelli, L.K.; Ducati, R.G.; Rosado, L.A.; Breda, A.; Selbach, B.P.; Santos, D.S.; Basso, L.A. Recombinant Escherichia coli GMP reductase: kinetic, catalytic and chemical mechanisms, and thermodynamics of enzyme-ligand binary complex formation (2011), Mol. Biosyst., 7, 1289-1305.
[Wawrzyniak 2013] Wawrzyniak, J.A.; Bianchi-Smiraglia, A.; Bshara, W.; Mannava, S.; Ackroyd, J.; Bagati, A.; Omilian, A.R.; Im, M.; Fedtsova, N.; Miecznikowski, J.C.; Moparthy, K.C.; Zucker, S.N.; Zhu, Q.; Kozlova, N.I.; Berman, A.E.; Hoek, K.S.; Gudkov, A.V.; Shewach, D.S.; Morrison, C.D.; Nikiforov, M.A. A purine nucleotide biosynthesis enzyme guanosine monophosphate reductase is a suppressor of melanoma invasion (2013), Cell Rep., 5, 493-507 .
[Rosenberg 2016] Rosenberg, M.M.; Redfield, A.G.; Roberts, M.F.; Hedstrom, L. Substrate and Cofactor Dynamics on Guanosine Monophosphate Reductase Probed by High Resolution Field Cycling 31P NMR Relaxometry (2016), J. Biol. Chem., 291, 22988-22998 .
[Smith 2016] Smith, S.; Boitz, J.; Chidambaram, E.S.; Chatterjee, A.; Ait-Tihyaty, M.; Ullman, B.; Jardim, A. The cystathionine-beta-synthase domains on the guanosine 5'-monophosphate reductase and inosine 5'-monophosphate dehydrogenase enzymes from Leishmania regulate enzymatic activity in response to guanylate and adenylate nucleotide levels (2016), Mol. Microbiol., 100, 824-840 .
[Sarwono 2017] Sarwono, A.E.Y.; Suganuma, K.; Mitsuhashi, S.; Okada, T.; Musinguzi, S.P.; Shigetomi, K.; Inoue, N.; Ubukata, M. Identification and characterization of guanosine 5'-monophosphate reductase of Trypanosoma congolense as a drug target (2017), Parasitol. Int., 66, 537-544 .
[Bessho 2016] Bessho, T.; Okada, T.; Kimura, C.; Shinohara, T.; Tomiyama, A.; Imamura, A.; Kuwamura, M.; Nishimura, K.; Fujimori, K.; Shuto, S.; Ishibashi, O.; Kubata, B.K.; Inui, T. Novel characteristics of Trypanosoma brucei guanosine 5-monophosphate reductase distinct from host animals (2016), PLoS Negl. Trop. Dis., 10, e0004339 .
[Rosenberg 2018] Rosenberg, M.M.; Redfield, A.G.; Roberts, M.F.; Hedstrom, L. Dynamic characteristics of guanosine-5'-monophosphate reductase complexes revealed by high-resolution 31P field-cycling NMR relaxometry (2018), Biochemistry, 57, 3146-3154 .
[Sommerville 2020] Sommerville, E.W.; Dalla Rosa, I.; Rosenberg, M.M.; Bruni, F.; Thompson, K.; Rocha, M.; Blakely, E.L.; He, L.; Falkous, G.; Schaefer, A.M.; Yu-Wai-Man, P.; Chinnery, P.F.; Hedstrom, L.; Spinazzola, A.; Taylor, R.W.; Gorman, G.S. Identification of a novel heterozygous guanosine monophosphate reductase (GMPR) variant in a patient with a late-onset disorder of mitochondrial DNA maintenance (2020), Clin. Genet., 97, 276-286 .
[Bairagya 2021] Bairagya, H.R.; Tasneem, A.; Rai, G.P.; Reyaz, S. Structural and dynamical impact of water molecules at substrate- or product-binding sites in human GMPR enzyme A study by molecular dynamics simulations (2021), J. Phys. Chem. B, 125, 1351-1362 .
[Imamura 2020] Imamura, A.; Okada, T.; Mase, H.; Otani, T.; Kobayashi, T.; Tamura, M.; Kubata, B.K.; Inoue, K.; Rambo, R.P.; Uchiyama, S.; Ishii, K.; Nishimura, S.; Inui, T. Allosteric regulation accompanied by oligomeric state changes of Trypanosoma brucei GMP reductase through cystathionine-beta-synthase domain (2020), Nat. Commun., 11, 1837 .